Reaction: H2O + Trihexosylceramide <-> alpha-D-Galactose + beta-D-Galactosyl-1,4-beta-D-glucosylceramide (SABIO-RK)
Pathways: Glycosphingolipid biosynthesis - globo series; Metabolic pathways
KEGG Reaction: R05961
MetaNetX Reaction: MNXR148270
Rhea Reaction: 21112
MetaCyc Reaction: 3.2.1.47-RXN

Homo sapiens: alpha-galactosidase (EC 3.2.1.22).
  - H2O + Trihexosylceramide => beta-D-Galactosyl-1,4-beta-D-glucosylceramide + alpha-D-Galactose; pH 4.1, 37 °C; concentration(Trihexosylceramide) 5e-05 to 0.001 M, Km(Trihexosylceramide) 0.00018 ± 2e-05 M, Vmax 1.933e-05 ± 5e-07 mol s^-1 g^-1
Homo sapiens: alpha-galactosidase (EC 3.2.1.22), GLA (P06280). Source: Plasma alpha-galactosidase A:properties and comparisons with tissue alpha-galactosidases (PMID 210818).
  - H2O + Trihexosylceramide => beta-D-Galactosyl-1,4-beta-D-glucosylceramide + alpha-D-Galactose; tissue plasma; rate law Michaelis-Menten; pH 3.8, 37 °C; concentration(unknown compound) 0.0009334 katal l^-1, Km(Trihexosylceramide) 0.00023 M, concentration(Trihexosylceramide) 5e-05 to 0.00325 M
Homo sapiens: alpha-N-acetylgalactosaminidase (EC 3.2.1.49), NAGA (P17050). Source: Studies on human liver alpha-galactosidases. II. Purification and enzymatic properties of alpha-galactosidase B (alpha-N-acetylgalactosaminidase) (PMID 226532).
  - H2O + Trihexosylceramide => beta-D-Galactosyl-1,4-beta-D-glucosylceramide + alpha-D-Galactose; tissue liver; rate law Michaelis-Menten; pH 4.3, 37 °C; concentration(Trihexosylceramide) 0.0001 to 0.004 M, Km(Trihexosylceramide) 0.00035 ± 2e-05 M, Vmax 3e-06 ± 5e-07 mol s^-1 g^-1